MNXR120733: reaction in the MetaNetX namespace

Reaction: L-alanine (MNXM1105732) + a PhsC non-ribosomal peptide synthase (MNXM163263) + N-acetyldemethylphosphinothricinyl-L-alanyl-[PhsB non-ribosomal peptide synthase] (MNXM163856) + ATP (MNXM3) = diphosphate (MNXM11) + a PhsB non-ribosomal peptide synthase (MNXM163723) + N-acetyldemethylphosphinothricinyl-L-alanyl-L-alanyl-[PhsC non-ribosomal peptide synthase] (MNXM164945) + H(+) (MNXM1) + AMP (MNXM728294)
Mass and charge balanced.
EC numbers: 2.3.1

The same reaction in each source database:
- MetaCyc RXN-17193: N-acetyldemethylphosphinothricinyl-L-alanyl-[PhsB non-ribosomal peptide synthase] + L-alanine + a PhsC non-ribosomal peptide synthase + ATP => N-acetyldemethylphosphinothricinyl-L-alanyl-L-alanyl-[PhsC non-ribosomal peptide synthase] + AMP + diphosphate + a PhsB non-ribosomal peptide synthase + H+
